Pathway figure: Immune system pathways in KEGG pathway analysis
Paper: Deciphering Molecular Mechanism of the Neuropharmacological Action of Fucosterol through Integrated System Pharmacology and In Silico Analysis. Md. Abdul Hannan, et al. Mar Drugs. 2019 Nov;17(11):0. PMC6891791, Figure 6
Possible Homo sapiens genes, matched automatically to the figure's text: TNF, TRA, TH, PSCA, FADD, TAL1, CASP3, FAS, MAG

Caption: Immune system pathways in KEGG pathway analysis. A target-pathway network in the ‘Immune system’ module (A). Toll-like receptor signaling pathway (B) is the most over-represented immune-related pathway. Fucosterol targets are highlighted in pink.
